MNXR199814: archaetidylinositol phosphate synthase

Reaction: CMP + 2,3-bis-O-sesterterpanyl-sn-glycero-1-phospho-1'-myo-inositol 3-phosphate + H(+) = 1D-myo-inositol 3-phosphate + CDP-2,3-bis-O-sesterterpanyl-sn-glycerol
Mass and charge balanced.
EC numbers: 2.7.8.39 (archaetidylinositol phosphate synthase)

The same reaction in each source database:
- MetaCyc RXN-23126: CDP-2,3-bis-O-sesterterpanyl-sn-glycerol + 1D-myo-inositol 3-monophosphate => 2,3-bis-O-sesterterpanyl-sn-glycero-1-phospho-1'-myo-inositol 3-phosphate + CMP + H+
